a [SulM alanyl-carrier protein domain] (cpd48951) in ModelSEED biochemistry

formula C14H26N3O8PR2S, charge 0; SMILES *[NH2+][C@@H](COP(=O)([O-])OCC(C)(C)[C@@H](O)C(=O)NCCC(=O)NCCS)C(*)=O

MetaCyc SulM-NRPS-L-Ala-Domain

Formed in:
- a L-2,3-diaminopropanoyl-[SulM L-2,3-diaminopropanoate-carrier protein domain] + a D-glutamyl-gamma-D-alanyl-[SulM alanyl-carrier protein domain] <=> a D-glutamyl-gamma-D-alanyl-L-2,3-diaminopropanoyl-[SulM L-2,3-diaminopropanoate-carrier protein domain] + a [SulM alanyl-carrier protein domain] (rxn58246)
Consumed in:
- (L-alanyl)adenylate + a [SulM alanyl-carrier protein domain] <=> AMP + H+ + an L-alanyl-[SulM alanyl-carrier protein domain] (rxn58182)
- ATP + L-Alanine + a [SulM alanyl-carrier protein domain] <=> PPi + AMP + an L-alanyl-[SulM alanyl-carrier protein domain] (rxn58315)
- ATP + L-2,3-Diaminopropionate + a [SulM alanyl-carrier protein domain] <=> PPi + AMP + a L-2,3-diaminopropanoyl-[SulM L-2,3-diaminopropanoate-carrier protein domain] (rxn58343)